# 2,3-bisphosphoglycerate-dependent phosphoglycerate mutase (gene GPMA, UniProt Q6AAU8, HMDBP13267); also called BPG-dependent PGAM, PGAM, Phosphoglyceromutase, dPGM

Organism: Cutibacterium acnes KPA171202
EC: 5.4.2.11
Specific function: Catalyzes the interconversion of 2-phosphoglycerate and 3-phosphoglycerate.
Domains: PGAM (PF00300)

## Pathways
Biosynthesis of amino acids (map01230); Biosynthesis of secondary metabolites (map01110); Carbon metabolism (map01200); Glycine, serine and threonine metabolism (map00260); glycolysis; Glycolysis / Gluconeogenesis (map00010); Methane metabolism (map00680); Microbial metabolism in diverse environments (map01120)

## Gene Ontology
Biological process: gluconeogenesis; glycolysis
Molecular function: 2,3-bisphosphoglycerate-dependent phosphoglycerate mutase activity

## References
PMID 15286373